Regulated entity: LRP2
Type: protein
Organism: Homo sapiens
Identifier: P98164
Protein name: Low-density lipoprotein receptor-related protein 2

Curated causal relations that act on it:
- CLU (Clusterin) up-regulates the quantity of LRP2 by binding.
  Evidence (PMID 32332780; Mus musculus): Our results demonstrate that circulating ApoJ is retained in muscle via LRP2 and that LRP2 signaling could play a role in the maintenance of ApoJ homeostasis in circulation, at least in part.
- MMP2 (72 kDa type IV collagenase) up-regulates the quantity of LRP2 by binding.
  Evidence (PMID 28659595; Rattus norvegicus): We show that megalin/LRP-2 acts as an endocytic receptor for proMMP-2:TIMP-2 complex. We found that RAP, an antagonist of the LDL receptor family18, competed with binding of proMMP-2:TIMP-2 complex onto rat BN16 epithelial cells.
- TIMP2 (Metalloproteinase inhibitor 2) up-regulates the quantity of LRP2 by binding.
  Evidence (PMID 28659595; Rattus norvegicus, yolk sac cancer cell): We show that megalin/LRP-2 acts as an endocytic receptor for proMMP-2:TIMP-2 complex. We found that RAP, an antagonist of the LDL receptor family18, competed with binding of proMMP-2:TIMP-2 complex onto rat BN16 epithelial cells.